L-histidine biosynthesis in Caulobacter vibrioides (strain ATCC 19089 / CIP 103742 / CB 15) (Caulobacter crescentus)

Class: Amino-acid biosynthesis

Sub-pathway: L-histidine from 5-phospho-alpha-D-ribose 1-diphosphate
Step 1 of 9: ATP phosphoribosyltransferase, gene hisG (CC_3511), UniProt Q9A2P5, EC 2.4.2.17
  1-(5-phospho-beta-D-ribosyl)-ATP + diphosphate = 5-phospho-alpha-D-ribose 1-diphosphate + ATP [RHEA:18473]
  Cofactors: Mg(2+)
  Regulation: Feedback inhibited by histidine.
  Location: Cytoplasm
Step 2 of 9: Phosphoribosyl-ATP pyrophosphatase, gene hisE (CC_3738), UniProt Q9A228, EC 3.6.1.31
  1-(5-phospho-beta-D-ribosyl)-ATP + H2O = 1-(5-phospho-beta-D-ribosyl)-5'-AMP + diphosphate + H(+) [RHEA:22828]
  Location: Cytoplasm
Step 3 of 9: Phosphoribosyl-AMP cyclohydrolase, gene hisI (CC_0457), UniProt Q9AAY5, EC 3.5.4.19
  1-(5-phospho-beta-D-ribosyl)-5'-AMP + H2O = 1-(5-phospho-beta-D-ribosyl)-5-[(5-phospho-beta-D-ribosylamino)methylideneamino]imidazole-4-carboxamide [RHEA:20049]
  Cofactors: Mg(2+), Zn(2+)
  Location: Cytoplasm
  Function: Catalyzes the hydrolysis of the adenine ring of phosphoribosyl-AMP.
  Evidence for the pathway: by sequence model
Step 4 of 9: 1-(5-phosphoribosyl)-5-[(5-phosphoribosylamino)methylideneamino] imidazole-4-carboxamide isomerase, gene hisA (CC_3736), UniProt Q9A230, EC 5.3.1.16
  1-(5-phospho-beta-D-ribosyl)-5-[(5-phospho-beta-D-ribosylamino)methylideneamino]imidazole-4-carboxamide = 5-[(5-phospho-1-deoxy-D-ribulos-1-ylimino)methylamino]-1-(5-phospho-beta-D-ribosyl)imidazole-4-carboxamide [RHEA:15469]
  Location: Cytoplasm
Step 5 of 9: Imidazole glycerol phosphate synthase subunit HisF, gene hisF (CC_3737), UniProt Q9A229, EC 4.3.2.10
  5-[(5-phospho-1-deoxy-D-ribulos-1-ylimino)methylamino]-1-(5-phospho-beta-D-ribosyl)imidazole-4-carboxamide + L-glutamine = D-erythro-1-(imidazol-4-yl)glycerol 3-phosphate + 5-amino-1-(5-phospho-beta-D-ribosyl)imidazole-4-carboxamide + L-glutamate + H(+) [RHEA:24793]
  Location: Cytoplasm
Step 5 of 9: Imidazole glycerol phosphate synthase subunit HisH, gene hisH (CC_3735), UniProt Q9A231, EC 4.3.2.10, 3.5.1.2
  5-[(5-phospho-1-deoxy-D-ribulos-1-ylimino)methylamino]-1-(5-phospho-beta-D-ribosyl)imidazole-4-carboxamide + L-glutamine = D-erythro-1-(imidazol-4-yl)glycerol 3-phosphate + 5-amino-1-(5-phospho-beta-D-ribosyl)imidazole-4-carboxamide + L-glutamate + H(+) [RHEA:24793]
  L-glutamine + H2O = L-glutamate + NH4(+) [RHEA:15889]
  Location: Cytoplasm
  Function: IGPS catalyzes the conversion of PRFAR and glutamine to IGP, AICAR and glutamate. The HisH subunit catalyzes the hydrolysis of glutamine to glutamate and ammonia as part of the synthesis of IGP and AICAR. The resulting ammonia molecule is channeled to the active site of HisF (By similarity).
Step 6 of 9: Imidazoleglycerol-phosphate dehydratase, gene hisB (CC_3734), UniProt Q9A232, EC 4.2.1.19
  D-erythro-1-(imidazol-4-yl)glycerol 3-phosphate = 3-(imidazol-4-yl)-2-oxopropyl phosphate + H2O [RHEA:11040]
  Location: Cytoplasm
  Evidence for the pathway: by sequence model
Step 7 of 9: Histidinol-phosphate aminotransferase 1, gene hisC1 (CC_2223), UniProt Q9A671, EC 2.6.1.9
  L-histidinol phosphate + 2-oxoglutarate = 3-(imidazol-4-yl)-2-oxopropyl phosphate + L-glutamate [RHEA:23744]
  Cofactors: pyridoxal 5'-phosphate
Step 7 of 9: Histidinol-phosphate aminotransferase 2, gene hisC2 (CC_2534), UniProt Q9A5B6, EC 2.6.1.9
  L-histidinol phosphate + 2-oxoglutarate = 3-(imidazol-4-yl)-2-oxopropyl phosphate + L-glutamate [RHEA:23744]
  Cofactors: pyridoxal 5'-phosphate
Step 9 of 9: Histidinol dehydrogenase, gene hisD (CC_2346), UniProt Q9A5V1, EC 1.1.1.23
  L-histidinol + 2 NAD(+) + H2O = L-histidine + 2 NADH + 3 H(+) [RHEA:20641]
  Cofactors: Zn(2+)
  Evidence for the pathway: by sequence model
